Mercuric Chloride (part 1 of 3)
Rattus norvegicus, Comparative Toxicogenomics Database, MeSH D008627

Mercuric Chloride results in increased expression of mRNA:
- Actn2, Adamts1, Ago2, Akap17a, Aldh18a1, Alkbh5, Arc, Arf5, Arl5b, Asns, Atf3, Bag2, Bag3, Bambi, Btg2, Btg3, Cacybp, Cars1, Ccdc186, Ccl20, Cdk20, Cdkn1a, Cdkn2b, Cebpd, Chac1, Chd7, Chka, Chordc1, Clu, Col1a1, Crem, Csrnp1, Csrp3, Cxcl2, Dbp, Dnajb4, Dnajb9, Dusp5, Dusp8, Egr1, Entpd5, Etv4, Fam219a, Fkbp1a, Fn3k, Fos, Fosl1, Gadd45a, Gar1, Gdf15, Gemin4, Gpat3, Gpnmb, Gramd1b, Hk2, Hmgcr, Hmmr, Hmox1, Hspa1a, Hspa1b, Hspa4l, Hspb8, Iars1, Ier2, Ifrd1, Il1b, Ipo5, Irs2, Jag1, Jun, Junb, Kcne1, Kctd4, Kdm6b, Klf6, Kpna4, Lcn2, Litaf, Lonrf3, Lrp8, Ly96, Mef2d, Mt1a, Mthfd1l, Mthfd2, Myc, Nefm, Nop58, Nploc4, Npy1r, Nr1d2, Osgin1, Osr1, P4ha1, Pdzd8, Pfkfb3, Pip4p2, Plk2, Ppan, Ppp1r15a, Pprc1, Prkaa1, Prph, Ptges3, Pthlh, Ptp4a1, Pvr, Rbm15, Riok3, Rnd3, Rrp12, S100a9, Sars1, Sdcbp, Sik1, Simc1, Slc20a1, Slc25a25, Slc25a33, Slc30a1, Slc40a1, Slc6a9, Slc7a5, Sp1, Spsb1, Sptbn1, Srxn1, Stbd1, Stip1, Tardbp, Tars1, Tgif1, Tnfrsf12a, Tsc22d3, Txnrd1, Ube2b, Ubqln1, Ubr4, Ugdh, Uggt1, Ugt2b7, Upp1, Usp2, Usp36, Uspl1, Wdr43, Yars1, Ywhag, Zbtb16, Zeb1 (PMID 16507785)
- Zfp36, Zfp394, Zwint (PMID 16507785)
- Abcc2, Adcyap1r1, Ankrd66, Cimip2a, Clip3, Csmd1, Dock10, Ephx1, Fsd1l, Gabbr2, Gstp1, Ndnf, Odf2, Rc3h2, Slc2a3, Sncaip, Syne4, Ugt2b35, Zfp523 (PMID 32599119)
- Ager, Becn1, Casp9, Il6, Map1lc3a, Map1lc3b, Nlrp3, Nos2, Stat3, Tp53 (PMID 39105374)
- Apaf1, Atf4, Atf6, Bax, Eif2ak3, Eif2s1, Nfkb1 (PMID 39096083)
- Ccl2, Ccl5, Ccr1, Ccr2, Ccr5, Cxcl10, Cxcr3 (PMID 12834626)
- Adipoq, Ddit3, Lep, Ppara, Pparg (PMID 30807803)
- Il20, Il20ra, Il20rb, Il22ra1 (PMID 18496552)
- Abcb1b, Abcc4, Slc22a3 (PMID 28536007)
- Nox1, Nox4, Sod2 (PMID 21232032)
- Agtr1a, Cyba (PMID 28987480)
- Bcl2, Bcl2l1 (PMID 8872981)
- Dcn, Thbs1 (PMID 16005714)
- Egfr, Tgfa (PMID 10901180)
- Ifng, Il12rb2 (PMID 10447925)
- Il10, Il2 (PMID 8898950)
- Serpine1, Timp1 (PMID 11817102)
- Adm (PMID 15680492)
- Casp3 (PMID 33460233)
- Edn1 (PMID 9853001)
- Havcr1 (PMID 21126564)
- Hbegf (PMID 7635938)
- Hgf (PMID 8342615)
- Hspa5 (PMID 17915553)
- Igfbp1 (PMID 7540432)
- Il4 (PMID 10886398)
- Mt1a (PMID 12815612)
- Mt2 (PMID 20229497)
- Ptgs2 (PMID 20228412)
- Spp1 (PMID 11274264)
- Tgfb1 (PMID 10469268)
- Tnf (PMID 11912253)

Mercuric Chloride results in decreased expression of mRNA:
- Abhd17c, Adtrp, Afg1l, Amacr, Amer2, Angpt1, Aspa, B3gat1, C19h1orf198, Ca14, Ccn2, Ccnb2, Cdk1, Cdkl1, Col4a4, Crocc, Crtap, Ctsc, Cwc27, Dcaf8, Dgkg, Dglucy, Dusp7, Ehd1, Ehhadh, Epb41l3, Fads1, G6pc1, Galnt11, Gatm, Gjb1, Gldc, Hsd17b2, Hspa12a, Insyn1, Ipp, Kcnab1, Kcnj12, Kcnj15, Kifc1, Kynu, L3hypdh, Lama3, Mapk4, Mpst, Ncbp1, Neurl2, Nfia, Nme4, Nr1i2, Ntf3, Nudt16l1, Olfml1, Pdk2, Pdzd2, Pm20d2, Pnkd, Pth1r, Rab11fip3, Ranbp1, Rxrg, Sesn1, Sh3pxd2b, Slc16a6, Slc19a3, Slc22a5, Slc22a6, Slc25a1, Slc28a1, Slc29a3, Slc37a4, Slc6a4, Slc7a7, Slc7a9, Smtnl2, Spock1, Suox, Thbs4, Timp4, Tmem86a, Trib1, Tsx, Vsnl1, Zfp354a (PMID 16507785)
- Aff3, Ebf2, Krt79, Mbl1, Mmp9, Mylk3, Pcsk9, Rfx4, Ryr2, Slc24a3, Stra6, Ucp1 (PMID 32599119)
- Mt1a, Slc22a2, Slco1a1, SLCO1A2, Slco4c1 (PMID 28536007)
- Hsd17b3, Hsd3b2, Star (PMID 32134168)
- Aqp3, Aqp4 (PMID 25854323)
- Gpx1, Sod2 (PMID 24751971)
- Kcnk3, Slc22a8 (PMID 19533102)
- Bcl2 (PMID 39096083)
- Cdh2 (PMID 21126564)
- Cyp2e1 (PMID 22792809)
- Egf (PMID 10901180)
- Igf1 (PMID 7540432)
- Il12rb2 (PMID 10651948)
- Mmp1 (PMID 11817102)
- Nfkbia (PMID 39105374)
- Nos1 (PMID 12460744)
- Nos3 (PMID 9853001)
- Nphs1 (PMID 11012881)
- SLC22A9 (PMID 20407758)

Mercuric Chloride results in increased expression of protein:
- Ccl2, Ccl5, Ccr1, Ccr2, Ccr5, Cxcr3 (PMID 12834626)
- Abcc1, Slc22a6, Slc22a8 (PMID 30031051)
- Cat, Sod1, Sod2 (PMID 15977196)
- Agt, Icam1 (PMID 22822941)
- Alb, Tf (PMID 21549428)
- Atf3, Hmox1 (PMID 16507785)
- Bax, Tnf (PMID 25600690)
- Becn1, Il1b (PMID 39096083)
- Casp3, Il6 (PMID 32134168)
- Dcn, Thbs1 (PMID 16005714)
- Fn1, Tgfb1 (PMID 10469268)
- Hbegf, Tgfa (PMID 10901180)
- Itga4, Vcam1 (PMID 17250768)
- RT1-Ba, RT1-Da (PMID 9536116)
- Adm (PMID 15063164)
- Edn1 (PMID 9788586)
- Ggt1 (PMID 24485406)
- Gpt (PMID 33476711)
- Havcr1 (PMID 18441258)
- Hsp90b1 (PMID 10696793)
- Hspa5 (PMID 17915553)
- Hspa9 (PMID 15375764)
- Ifng (PMID 10447925)
- Il20 (PMID 18496552)
- Il4 (PMID 11222498)
- Kyat1 (PMID 9765069)
- Mt1a (PMID 12815612)
- Nos2 (PMID 16801527)
- Pln (PMID 21723307)
- Ptgs2 (PMID 23415682)
- Scnn1a (PMID 16189294)
- Serpine1 (PMID 14620542)
- Sod3 (PMID 18599595)
- Spp1 (PMID 11274264)
- Tnfrsf4 (PMID 9766631)

Mercuric Chloride results in decreased expression of protein:
- Atp1a1, Hsd11b2, Slc12a1, Slc12a3, Slc9a3 (PMID 16189294)
- Aqp3, Aqp4, Aqp7 (PMID 25854323)
- Alad, Cat (PMID 24970117)
- Cdc42, Rac1 (PMID 22223485)
- Ifng, Tnf (PMID 19203382)
- Il10, Il6 (PMID 26089086)
- Adora1 (PMID 10677590)
- Alb (PMID 24485406)
- Bcl2 (PMID 24751971)
- Ins1 (PMID 30807803)
- Lhb (PMID 25368988)
- Nfe2l2 (PMID 32134168)
- Nos1 (PMID 12460744)
- Nos3 (PMID 9788586)
- Nox1 (PMID 28987480)
- SLC22A9 (PMID 20407758)

Mercuric Chloride results in decreased activity of protein:
- Ache (PMID 24799335)
- Alad (PMID 14630126)
- Aqp1 (PMID 19539607)
- Aqp3 (PMID 25766885)
- Aqp9 (PMID 9733774)
- Cat (PMID 19427169)
- Crat (PMID 8075222)
- Cth (PMID 22093698)
- G6pc1 (PMID 22413763)
- Gsr (PMID 24751971)
- Nt5e (PMID 22416658)
- Txnrd1 (PMID 18321861)
- Txnrd2 (PMID 17157198)

Mercuric Chloride results in increased activity of protein:
- Cat, G6pd, Sod1, Sod2 (PMID 15977196)
- Alad, G6pc1 (PMID 22413763)
- Casp3 (PMID 25600690)
- Gpt (PMID 24485406)
- Hgf (PMID 8342615)

Mercuric Chloride affects the expression of mRNA:
- Mt1a, Mt2 (PMID 10991963)
- Abcc2 (PMID 28536007)
- Hmox1 (PMID 22954530)
- Hspa5 (PMID 15111246)

Mercuric Chloride results in increased secretion of protein:
- Slc13a2, SLC22A9 (PMID 20407758)
- Ifng (PMID 19462287)
- Il4 (PMID 19604304)
- Tnf (PMID 11912253)

Mercuric Chloride affects the expression of protein:
- Scnn1b, Scnn1g (PMID 16189294)
- Fcer2 (PMID 7657819)

Mercuric Chloride results in increased phosphorylation of protein:
- Mapk1, Mapk3 (PMID 23415682)
- Stat6 (PMID 19604304)

Mercuric Chloride results in decreased phosphorylation of protein:
- Nos1 (PMID 21554244)
- Pln (PMID 21723307)

Mercuric Chloride results in increased expression of protein modified form:
- Agt (PMID 18093879)

Mercuric Chloride affects the activity of protein:
- Cat (PMID 22351102)

Mercuric Chloride affects the folding of protein:
- Fn1 (PMID 11768240)

Mercuric Chloride binds to protein:
- Fn1 (PMID 11768240)

Mercuric Chloride results in increased activity of promoter:
- Il4 (PMID 11222498)

Mercuric Chloride results in increased expression of:
- Il4 (PMID 10886234)

Mercuric Chloride results in decreased transport of protein:
- Slc22a5 (PMID 22900493)

Interactions in context:
- ABCC2 gene mutant form affects the susceptibility to Mercuric Chloride (PMID 25145654)
- ABCC2 protein affects the reaction [Succimer binds to and results in increased secretion of [Mercuric Chloride binds to Cysteine]] (PMID 18511429)
- ABCC2 protein affects the reaction [Unithiol binds to and results in increased secretion of [Mercuric Chloride binds to Cysteine]] (PMID 18511429)
- ABCC2 protein binds to and results in increased secretion of [Succimer binds to [Mercuric Chloride binds to Cysteine]] (PMID 18511429)
- ABCC2 protein binds to and results in increased secretion of [Unithiol binds to [Mercuric Chloride binds to Cysteine]] (PMID 18511429)
- ABCG2 gene mutant form results in increased susceptibility to Mercuric Chloride (PMID 25868844)
- ABCG2 protein affects the export of Mercuric Chloride (PMID 25868844)
- cupric chloride inhibits the reaction [Mercuric Chloride results in decreased activity of ACHE protein] (PMID 24799335)
- [lead chloride co-treated with Cadmium Chloride co-treated with Mercuric Chloride co-treated with sodium arsenite] results in increased activity of ACHE protein (PMID 36646412)
- [zinc chloride co-treated with Sodium Selenite] inhibits the reaction [[lead chloride co-treated with Cadmium Chloride co-treated with Mercuric Chloride co-treated with sodium arsenite] results in increased activity of ACHE protein] (PMID 36646412)
- Fingolimod Hydrochloride promotes the reaction [Mercuric Chloride results in increased expression of ADM mRNA] (PMID 15680492)
- Fingolimod Hydrochloride promotes the reaction [Mercuric Chloride results in increased expression of ADM protein] (PMID 15680492)
- Mycophenolic Acid inhibits the reaction [Mercuric Chloride results in increased expression of ADM protein] (PMID 15063164)
- carvacrol inhibits the reaction [Mercuric Chloride results in increased expression of AGER mRNA] (PMID 39105374)
- [Mercuric Chloride results in increased abundance of Mercury] which results in increased expression of AKR7A3 mRNA (PMID 29298499)
- [Mercuric Chloride results in increased abundance of Mercury] which results in increased expression of AKR7A3 protein (PMID 29298499)
- Lycopene inhibits the reaction [Mercuric Chloride results in decreased activity of ALAD protein] (PMID 17516994)
- zinc chloride inhibits the reaction [Mercuric Chloride results in decreased activity of ALAD protein] (PMID 24619859, 24679358)
- zinc chloride inhibits the reaction [Mercuric Chloride results in increased activity of ALAD protein] (PMID 22413763)
- Acetylcysteine inhibits the reaction [Mercuric Chloride results in decreased expression of ALB protein] (PMID 24485406)
- Acetylcysteine promotes the reaction [Selenium inhibits the reaction [Mercuric Chloride results in decreased expression of ALB protein]] (PMID 24485406)
- Selenium inhibits the reaction [Mercuric Chloride results in decreased expression of ALB protein] (PMID 24485406)
- Selenium promotes the reaction [Acetylcysteine inhibits the reaction [Mercuric Chloride results in decreased expression of ALB protein]] (PMID 24485406)
- [sodium arsenite co-treated with Cadmium Chloride co-treated with lead acetate co-treated with Mercuric Chloride co-treated with chromium trioxide co-treated with nickel chloride co-treated with manganese chloride co-treated with ferric chloride] results in decreased expression of ALB protein (PMID 17657459)
- carvacrol inhibits the reaction [Mercuric Chloride results in increased expression of APAF1 mRNA] (PMID 39105374)
- syringic acid inhibits the reaction [Mercuric Chloride results in increased expression of APAF1 mRNA] (PMID 39096083)
- Mercuric Chloride inhibits the reaction [AQP1 protein results in increased transport of Water] (PMID 7528928, 8457558)
- Mercuric Chloride inhibits the reaction [AQP3 protein results in increased transport of Water] (PMID 22687538)
- Mercuric Chloride inhibits the reaction [AQP9 protein results in increased transport of Water] (PMID 10205677, 22114114, 9733774)
- Mercuric Chloride results in decreased expression of and results in decreased activity of ARG2 protein (PMID 17874066)
- syringic acid inhibits the reaction [Mercuric Chloride results in increased expression of ATF4 mRNA] (PMID 39096083)
- syringic acid inhibits the reaction [Mercuric Chloride results in increased expression of ATF6 mRNA] (PMID 39096083)
- alpha-Tocopherol inhibits the reaction [Mercuric Chloride results in increased expression of BAX protein] (PMID 32134168)
- Berberine inhibits the reaction [Mercuric Chloride results in increased expression of BAX protein] (PMID 25600690)
- carvacrol inhibits the reaction [Mercuric Chloride results in increased expression of BAX mRNA] (PMID 39105374)
- syringic acid inhibits the reaction [Mercuric Chloride results in increased expression of BAX mRNA] (PMID 39096083)
- Berberine inhibits the reaction [Mercuric Chloride results in decreased expression of BCL2 protein] (PMID 24751971, 25600690)
- carvacrol inhibits the reaction [Mercuric Chloride results in decreased expression of BCL2 mRNA] (PMID 39105374)
- syringic acid inhibits the reaction [Mercuric Chloride results in decreased expression of BCL2 mRNA] (PMID 39096083)
- carvacrol inhibits the reaction [Mercuric Chloride results in increased expression of BECN1 mRNA] (PMID 39105374)
- syringic acid inhibits the reaction [Mercuric Chloride results in increased expression of BECN1 protein] (PMID 39096083)
- alpha-Tocopherol inhibits the reaction [Mercuric Chloride results in increased expression of CASP3 protein] (PMID 32134168)
- Berberine inhibits the reaction [Mercuric Chloride results in increased activity of CASP3 protein] (PMID 25600690)
- Berberine inhibits the reaction [Mercuric Chloride results in increased expression of CASP3 mRNA] (PMID 33460233)
- carvacrol inhibits the reaction [Mercuric Chloride results in increased expression of CASP3 mRNA] (PMID 39105374)
- [lead chloride co-treated with Cadmium Chloride co-treated with Mercuric Chloride co-treated with sodium arsenite] results in increased expression of CASP3 protein (PMID 36646412)
- Mercuric Chloride inhibits the reaction [Gliotoxin results in increased activity of CASP3 protein] (PMID 20958918)
- Mercuric Chloride inhibits the reaction [S-nitro-N-acetylpenicillamine inhibits the reaction [Doxorubicin results in increased activity of and results in increased cleavage of CASP3 protein]] (PMID 15623433)
- syringic acid inhibits the reaction [Mercuric Chloride results in increased expression of CASP3 mRNA] (PMID 39096083)
- syringic acid inhibits the reaction [Mercuric Chloride results in increased expression of CASP3 protein] (PMID 39096083)
- [zinc chloride co-treated with lead chloride co-treated with Cadmium Chloride co-treated with Mercuric Chloride co-treated with sodium arsenite] results in increased expression of CASP3 protein (PMID 36646412)
- carvacrol inhibits the reaction [Mercuric Chloride results in increased expression of CASP9 mRNA] (PMID 39105374)
- Acetylcysteine inhibits the reaction [Mercuric Chloride results in decreased activity of CAT protein] (PMID 22416658, 24485406)
- allyl sulfide inhibits the reaction [Mercuric Chloride results in decreased activity of CAT protein] (PMID 26825963)
- Berberine inhibits the reaction [Mercuric Chloride results in decreased activity of CAT protein] (PMID 24751971, 25600690, 33460233)
- carvacrol inhibits the reaction [Mercuric Chloride results in decreased activity of CAT protein] (PMID 39105374)
- [lead chloride co-treated with Cadmium Chloride co-treated with Mercuric Chloride co-treated with sodium arsenite] results in decreased activity of CAT protein (PMID 36646412)
- Lycopene inhibits the reaction [Mercuric Chloride results in increased activity of CAT protein] (PMID 17516994)
- Plant Extracts inhibits the reaction [Mercuric Chloride results in decreased activity of CAT protein] (PMID 26215012)
- Selenium inhibits the reaction [Mercuric Chloride results in decreased activity of CAT protein] (PMID 24485406)
- Selenium promotes the reaction [Acetylcysteine inhibits the reaction [Mercuric Chloride results in decreased activity of CAT protein]] (PMID 24485406)
- Sodium Selenite inhibits the reaction [[lead chloride co-treated with Cadmium Chloride co-treated with Mercuric Chloride co-treated with sodium arsenite] results in decreased activity of CAT protein] (PMID 36646412)
- Sodium Selenite inhibits the reaction [Mercuric Chloride results in decreased activity of CAT protein] (PMID 23369933)
- syringic acid inhibits the reaction [Mercuric Chloride results in decreased activity of CAT protein] (PMID 39096083)
- [Vitamin E co-treated with Sodium Selenite] inhibits the reaction [Mercuric Chloride results in decreased activity of CAT protein] (PMID 23369933)
- Vitamin E inhibits the reaction [Mercuric Chloride results in decreased activity of CAT protein] (PMID 21787585, 23369933)
- [zinc chloride co-treated with Sodium Selenite] inhibits the reaction [[lead chloride co-treated with Cadmium Chloride co-treated with Mercuric Chloride co-treated with sodium arsenite] results in decreased activity of CAT protein] (PMID 36646412)
- CCL2 protein results in increased susceptibility to Mercuric Chloride (PMID 12834626)
- CCL5 protein results in increased susceptibility to Mercuric Chloride (PMID 12834626)
- CCR1 protein results in increased susceptibility to Mercuric Chloride (PMID 12834626)
- CCR2 protein results in increased susceptibility to Mercuric Chloride (PMID 12834626)
- CCR5 protein results in increased susceptibility to Mercuric Chloride (PMID 12834626)
- [Mercuric Chloride co-treated with Acetylcholine] affects the activity of [CHRNA3 protein binds to CHRNB4 protein] (PMID 12130716)
- [Mercuric Chloride co-treated with Acetylcholine] affects the activity of [CHRNA4 protein binds to CHRNB2 protein] (PMID 12130716)
- [Mercuric Chloride co-treated with Acetylcholine] affects the activity of [CHRNA4 protein binds to CHRNB4 protein] (PMID 12130716)
- [Mercuric Chloride co-treated with Cysteine] results in decreased activity of CTH protein (PMID 22093698)
- CXCL10 protein results in increased susceptibility to Mercuric Chloride (PMID 12834626)
- Peptides inhibits the reaction [Mercuric Chloride results in increased expression of CYBA mRNA] (PMID 28987480)
- syringic acid inhibits the reaction [Mercuric Chloride results in increased expression of DDIT3 mRNA] (PMID 39096083)
- candesartan cilexetil inhibits the reaction [Mercuric Chloride results in increased expression of EDN1 mRNA] (PMID 9853001)
- pimagedine inhibits the reaction [Mercuric Chloride results in increased expression of EDN1 mRNA] (PMID 9853001)
- syringic acid inhibits the reaction [Mercuric Chloride results in increased expression of EIF2AK3 mRNA] (PMID 39096083)
- syringic acid inhibits the reaction [Mercuric Chloride results in increased expression of EIF2S1 mRNA] (PMID 39096083)
- [Mercuric Chloride results in increased expression of IL4 protein] which results in increased expression of FCER2 protein (PMID 7657819)
- Mercuric Chloride promotes the reaction [HSPA5 protein binds to FOS enhancer] (PMID 15111246)
- zinc chloride inhibits the reaction [Mercuric Chloride results in increased activity of G6PC1 protein] (PMID 22413763)
- Curcumin promotes the reaction [[Mercuric Chloride results in increased abundance of Mercury] which results in increased expression of GCLC mRNA] (PMID 27837179)
- Curcumin promotes the reaction [[Mercuric Chloride results in increased abundance of Mercury] which results in increased expression of GCLC protein] (PMID 27837179)
- [Mercuric Chloride results in increased abundance of Mercury] which results in increased expression of GCLC mRNA (PMID 27837179)
- [Mercuric Chloride results in increased abundance of Mercury] which results in increased expression of GCLC protein (PMID 27837179)
- Acetylcysteine inhibits the reaction [Mercuric Chloride results in increased expression of GGT1 protein] (PMID 24485406)
- Acetylcysteine promotes the reaction [Selenium inhibits the reaction [Mercuric Chloride results in increased expression of GGT1 protein]] (PMID 24485406)
- Selenium inhibits the reaction [Mercuric Chloride results in increased expression of GGT1 protein] (PMID 24485406)
- Selenium promotes the reaction [Acetylcysteine inhibits the reaction [Mercuric Chloride results in increased expression of GGT1 protein]] (PMID 24485406)
- Acetylcysteine inhibits the reaction [Mercuric Chloride results in increased activity of GPT protein] (PMID 24485406)
- Berberine inhibits the reaction [Mercuric Chloride results in increased activity of GPT protein] (PMID 24751971)
- Plant Extracts inhibits the reaction [Mercuric Chloride results in increased activity of GPT protein] (PMID 26215012)
- Selenium inhibits the reaction [Mercuric Chloride results in increased activity of GPT protein] (PMID 24485406)
- Selenium promotes the reaction [Acetylcysteine inhibits the reaction [Mercuric Chloride results in increased activity of GPT protein]] (PMID 24485406)
- Berberine inhibits the reaction [Mercuric Chloride results in decreased expression of GPX1 mRNA] (PMID 24751971, 33460233)
- Berberine inhibits the reaction [Mercuric Chloride results in decreased activity of GSR protein] (PMID 24751971, 25600690, 33460233)
- Plant Extracts inhibits the reaction [Mercuric Chloride results in decreased activity of GSR protein] (PMID 26215012)
- [Mercuric Chloride results in increased abundance of Mercury] which results in increased expression of GSTP1 mRNA (PMID 29298499)
- [Mercuric Chloride results in increased abundance of Mercury] which results in increased expression of GSTP1 protein (PMID 29298499)
- Curcumin promotes the reaction [[Mercuric Chloride results in increased abundance of Mercury] which results in increased expression of HMOX1 mRNA] (PMID 27837179)
- Curcumin promotes the reaction [[Mercuric Chloride results in increased abundance of Mercury] which results in increased expression of HMOX1 protein] (PMID 27837179)
- [lead chloride co-treated with Cadmium Chloride co-treated with Mercuric Chloride co-treated with sodium arsenite] results in decreased expression of HMOX1 protein (PMID 36646412)
- [Mercuric Chloride results in increased abundance of Mercury] which results in increased expression of HMOX1 mRNA (PMID 27837179)
- [Mercuric Chloride results in increased abundance of Mercury] which results in increased expression of HMOX1 protein (PMID 27837179)
- Sodium Selenite inhibits the reaction [[lead chloride co-treated with Cadmium Chloride co-treated with Mercuric Chloride co-treated with sodium arsenite] results in decreased expression of HMOX1 protein] (PMID 36646412)
- [zinc chloride co-treated with Sodium Selenite] inhibits the reaction [[lead chloride co-treated with Cadmium Chloride co-treated with Mercuric Chloride co-treated with sodium arsenite] results in decreased expression of HMOX1 protein] (PMID 36646412)
- Mercuric Chloride promotes the reaction [HSPA5 protein binds to HRAS enhancer] (PMID 15111246)
- alpha-Tocopherol inhibits the reaction [Mercuric Chloride results in decreased expression of HSD17B3 mRNA] (PMID 32134168)
- alpha-Tocopherol inhibits the reaction [Mercuric Chloride results in decreased expression of HSD3B2 mRNA] (PMID 32134168)
- Cycloheximide inhibits the reaction [Mercuric Chloride results in increased expression of HSPA5 protein] (PMID 17915553)
- Dactinomycin inhibits the reaction [Mercuric Chloride results in increased expression of HSPA5 mRNA] (PMID 17915553)
- Mercuric Chloride results in increased expression of and results in increased activity of HSPA5 protein (PMID 15111246)
- Melatonin affects the reaction [Mercuric Chloride results in increased expression of HSPA9 protein] (PMID 16801527)
- [Mercuric Chloride co-treated with bimoclomol] affects the localization of HSPA9 protein (PMID 16891066)
- HSPB1 protein results in decreased susceptibility to Mercuric Chloride (PMID 8917706)
- Selenium affects the reaction [Mercuric Chloride results in decreased expression of IL10 protein] (PMID 26089086)
- carvacrol inhibits the reaction [Mercuric Chloride results in increased expression of IL1B mRNA] (PMID 39105374)
- syringic acid inhibits the reaction [Mercuric Chloride results in increased expression of IL1B mRNA] (PMID 39096083)
- syringic acid inhibits the reaction [Mercuric Chloride results in increased expression of IL1B protein] (PMID 39096083)
- Tretinoin inhibits the reaction [Mercuric Chloride results in increased expression of IL1B mRNA] (PMID 17250768)
- Deferoxamine inhibits the reaction [Mercuric Chloride results in increased expression of IL4 mRNA] (PMID 11222498)
- IL4 protein results in increased susceptibility to Mercuric Chloride (PMID 7589090)
- Levamisole inhibits the reaction [Mercuric Chloride results in increased expression of IL4 mRNA] (PMID 10886398)
- Pyruvic Acid inhibits the reaction [Mercuric Chloride results in increased expression of IL4 mRNA] (PMID 11222498)
- S-ethyl glutathione inhibits the reaction [Mercuric Chloride results in increased expression of IL4 mRNA] (PMID 11222498)
- S-ethyl glutathione inhibits the reaction [Mercuric Chloride results in increased expression of IL4 protein] (PMID 11222498)
- alpha-Tocopherol inhibits the reaction [Mercuric Chloride results in increased expression of IL6 protein] (PMID 32134168)
- carvacrol inhibits the reaction [Mercuric Chloride results in increased expression of IL6 mRNA] (PMID 39105374)
- [lead chloride co-treated with Cadmium Chloride co-treated with Mercuric Chloride co-treated with sodium arsenite] results in increased expression of IL6 protein (PMID 36646412)
- Selenium affects the reaction [Mercuric Chloride results in decreased expression of IL6 protein] (PMID 26089086)
- Sodium Selenite promotes the reaction [[lead chloride co-treated with Cadmium Chloride co-treated with Mercuric Chloride co-treated with sodium arsenite] results in increased expression of IL6 protein] (PMID 36646412)
- zinc chloride inhibits the reaction [Sodium Selenite promotes the reaction [[lead chloride co-treated with Cadmium Chloride co-treated with Mercuric Chloride co-treated with sodium arsenite] results in increased expression of IL6 protein]] (PMID 36646412)
- Tretinoin inhibits the reaction [Mercuric Chloride results in increased expression of ITGA4 mRNA] (PMID 17250768)
- carvacrol inhibits the reaction [Mercuric Chloride results in increased expression of JAK2 mRNA] (PMID 39105374)
- Mercuric Chloride results in increased expression of and affects the localization of KCNK3 protein (PMID 19533102)
- [Mercuric Chloride co-treated with Cysteine] results in decreased activity of KYAT1 protein (PMID 22093698)
- carvacrol inhibits the reaction [Mercuric Chloride results in increased expression of MAP1LC3A mRNA] (PMID 39105374)
- carvacrol inhibits the reaction [Mercuric Chloride results in increased expression of MAP1LC3B mRNA] (PMID 39105374)
- Curcumin affects the reaction [Mercuric Chloride results in increased expression of MT1A mRNA] (PMID 20229497)
- Vitamin E promotes the reaction [Mercuric Chloride results in increased expression of MT1A mRNA] (PMID 21787585)
- Curcumin affects the reaction [Mercuric Chloride results in increased expression of MT2A mRNA] (PMID 20229497)
- alpha-Tocopherol inhibits the reaction [Mercuric Chloride results in decreased expression of NFE2L2 protein] (PMID 32134168)
- Curcumin promotes the reaction [[Mercuric Chloride results in increased abundance of Mercury] which results in increased expression of NFE2L2 mRNA] (PMID 27837179)
- Curcumin promotes the reaction [[Mercuric Chloride results in increased abundance of Mercury] which results in increased expression of NFE2L2 protein] (PMID 27837179)
- [lead chloride co-treated with Cadmium Chloride co-treated with Mercuric Chloride co-treated with sodium arsenite] results in increased expression of NFE2L2 protein (PMID 36646412)
- [Mercuric Chloride results in increased abundance of Mercury] which results in increased expression of NFE2L2 mRNA (PMID 27837179)
- [Mercuric Chloride results in increased abundance of Mercury] which results in increased expression of NFE2L2 protein (PMID 27837179)
- [Sodium Selenite co-treated with zinc chloride] inhibits the reaction [[lead chloride co-treated with Cadmium Chloride co-treated with Mercuric Chloride co-treated with sodium arsenite] results in increased expression of NFE2L2 protein] (PMID 36646412)
- carvacrol inhibits the reaction [Mercuric Chloride results in increased expression of NFKB1 mRNA] (PMID 39105374)
- Mercuric Chloride inhibits the reaction [lipopolysaccharide, E. coli O26-B6 results in increased activity of [RELA protein binds to NFKB1 protein]] (PMID 12426138)
- Mercuric Chloride inhibits the reaction [TNF results in increased activity of [RELA protein binds to NFKB1 protein]] (PMID 12426138)
- syringic acid inhibits the reaction [Mercuric Chloride results in increased expression of NFKB1 mRNA] (PMID 39096083)
- carvacrol inhibits the reaction [Mercuric Chloride results in decreased expression of NFKBIA mRNA] (PMID 39105374)
- carvacrol inhibits the reaction [Mercuric Chloride results in increased expression of NLRP3 mRNA] (PMID 39105374)
